enviPath rule 4-Halophenylacetate derivative + 3-Chlorophenylacetate derivative > 3,4-Dihydroxyphenylacetate derivative: [#8-:13]-[#6:11](=[O:12])-[#6:10]-[c:7]1[c:8][c:9][c:1]([H])[c:2](Cl)[c:6]1>>[#8]-[c:1]1[c:9][c:8][c:7](-[#6:10]-[#6:11](-[#8-:13])=[O:12])[c:6][c:2]1-[#8]

[#8-:13]-[#6:11](=[O:12])-[#6:10]-[c:7]1[c:8][c:9][c:1]([H])[c:2](Cl)[c:6]1
[#8]-[c:1]1[c:9][c:8][c:7](-[#6:10]-[#6:11](-[#8-:13])=[O:12])[c:6][c:2]1-[#8]